Organism: Escherichia coli K-12 MG1655
EC: 4.2.1.-
General function: protein maturation

Gene Ontology
Function: catalytic activity; peptidyl-S-carbamoyl-L-cysteine dehydration; protein maturation

Protein: Hydrogenase isoenzymes formation protein HypE (hypE, b2730, UniProt P24193)